MNXR157150: Exchange of ThrSerArg

Reaction: Threonyl-Seryl-Arginine [side 1] = Threonyl-Seryl-Arginine [side 2]
Mass and charge balanced. Transport between compartments.
Compounds:
- Threonyl-Seryl-Arginine (MNXM744915; biggM:thrserarg), C13H27N6O6, charge 1, SMILES C[C@@H](O)[C@@H](N)C(=O)N[C@@H](CO)C(=O)N[C@H](CCCNC(N)=[NH2+])C(=O)O

The same reaction in each source database:
- BiGG EX_thrserarg_e (Exchange of ThrSerArg): Threonyl-Seryl-Arginine [model boundary] = Threonyl-Seryl-Arginine [extracellular]
